THAP2 (THAP domain containing, apoptosis associated protein 2)
Signalling relations curated in SPIKE. Organism: Homo sapiens.

- Interacts with: PTPN12 (Y2H) [PMID 15231748]